4-(dimethylamino)azobenzene (cpd39603) in ModelSEED biochemistry

formula C14H15N3, charge 0; SMILES CN(C)c1ccc(N=Nc2ccccc2)cc1; InChIKey JCYPECIVGRXBMO-UHFFFAOYSA-N

Synonyms: 4-(N,N-Dimethylamino)azobenzene; 4-(Phenylazo)-N,N-dimethylaniline; N,N-dimethyl-4-(phenylazo)aniline; N,N-dimethyl-4-(phenylazo)benzenamine; N,N-dimethyl-4-(phenyldiazenyl)aniline

ChEBI 17903

Formed in:
- 2 NADP + Aniline + p-Amino-N,N-dimethylaniline <=> 2 NADPH + 2 H+ + 4-(dimethylamino)azobenzene (rxn49049)
- NADPH + H+ + 4-(Dimethylamino)phenylazoxybenzene => H2O + NADP + 4-(dimethylamino)azobenzene (rxn49304)